Curated chemical-gene interactions, Comparative Toxicogenomics Database
Organism: organism not stated

Interactions in context:
- Copper Sulfate inhibits the reaction [the compound binds to GNAS protein] (PMID 15546818)
- Zinc Sulfate inhibits the reaction [the compound binds to GNAS protein] (PMID 15546818)
- CYM51010 promotes the reaction [[OPRD1 protein binds to OPRM1 protein] which binds to the compound] (PMID 23818586)
- Naltrexone inhibits the reaction [CYM51010 promotes the reaction [[OPRD1 protein binds to OPRM1 protein] which binds to the compound]] (PMID 23818586)
- [OPRD1 protein binds to OPRM1 protein] which binds to the compound (PMID 23818586)
- [nalmefene binds to and results in decreased activity of OPRM1 protein] which affects the localization of the compound (PMID 11413242)
- [[Naloxone binds to and results in decreased activity of OPRM1 protein] which co-treated with Morphine] affects the localization of the compound (PMID 11413242)
- [[Naltrexone binds to and results in decreased activity of OPRM1 protein] which co-treated with Morphine] affects the localization of the compound (PMID 11413242)

Compound: Guanosine 5'-O-(3-Thiotriphosphate) (MeSH D016244)
